Relations of Homo sapiens EPHX4 in HumanCyc, through Pathway Commons
Pathway Commons derived these pairs by rule from the database's reactions. Any PMIDs belong to those reactions, and may not test the pair.

EPHX4 controls consumption of 15(16)-EpODE; 9(10)-EpODE; A-12(13)-EpODE.
EPHX4 controls production of 12,13-DiHODE; 15,16-DiHODE; 9,10-DiHODE.